Variant: COL4A1 mutation
KEGG variant 1282v1, Homo sapiens
Type: Loss of function
Gene: COL4A1  collagen alpha-1(IV) chain isoform 1 preproprotein

[Variations]
mutations; OmimVar: 120130

[Networks]
Cytoskeleton in muscle cells (nt06539)
Integrin signaling (nt06548)

[Diseases]
Hereditary angiopathy with nephropathy, aneurysms, and muscle cramps (HANAC) (H00579)
Porencephaly (H00839)
Brain small vessel disease (H00877)

[References]
Plaisier E et al. Novel COL4A1 mutations associated with HANAC syndrome: a role for the triple helical CB3[IV] domain. Am J Med Genet A 152A:2550-5 (2010) doi:10.1002/ajmg.a.33659
Giau VV et al. Genetic Factors of Cerebral Small Vessel Disease and Their Potential Clinical Outcome. Int J Mol Sci 20:ijms20174298 (2019) doi:10.3390/ijms20174298
Zenteno JC et al. Next generation sequencing uncovers a missense mutation in COL4A1 as the cause of familial retinal arteriolar tortuosity. Graefes Arch Clin Exp Ophthalmol 252:1789-94 (2014) doi:10.1007/s00417-014-2800-6
